NAD/NADH phosphorylation and dephosphorylation

Organism: Arabidopsis thaliana
Source: AraCyc 15.0

Identifier: PWY-5083
Pathway class: NAD Metabolism
Linked pathways: NAD+ -> NAD biosynthesis I (from aspartate)
Evidence: experimental
References: PMID 3157549, 15247403, 11337409, 15347288, 10548498, 12837548, 10944152, 16658848

Summary:
General background: The pyridine nucleotides coenzymes NAD and NADP are omnipresent in all living organisms being involved in a vast amount of reactions with an enormous variety of corresponding enzymes (>17% of all classified enzymes). The majority of these enzymes exhibit absolute stereospecificity and use the coenzymes as the acceptor of a hydride ion (H-) or an equivalent thereof from the substrate in a reversible manner. In most cases the coenzyme specifically interacts with the enzyme which will change the stereochemistry during the reaction resulting in a somewhat modified pyridine nucleotide coenzyme. That is the reason that this coenzymes are also referred to as cosubstrates [PMID 3157549]. 

The dynamics and regulative aspects of both phosphorylation and desphosphorylation of NAD and NADH are not well understood. Whereas the importance of e.g. NAD(H) and NADP(H) is obvious through their close involvement in energy metabolism and reductive biosynthesis their interconversion and the role of some of the participating enzymes requires further research. 

About the pathway: NAD kinases are found in all organisms indicating a crucial role of this enzyme. The enzymes have been discussed in context to a physiological balance and maintenance of reactive oxygen species (ROS) as generated in mitochondria [PMID 15247403] which have been found to undergo significant ratio changes (NADP+/NAD+) upon oxidative stress [PMID 11337409]. On the other side a novel NADH kinase has been identified in Arabidopsis which is not associated with mitochondria and related metabolic processes. The NADH kinase has been discussed in connection with an increased metabolic flexibility of nicotinamide metabolism by uncoupling NADP+ synthesis from the redox status of the corresponding pool but further research is required to precisely describe its physiological role in the cell [PMID 15347288].

The interconversion of NAD+ to NAD(H) can be performed by two enzymes present in this pathway, the NAD transhydrogenase (E.C. 1.6.1.1) where another pyridine nucleotide redox carrier is the acceptor of the hydride ion [PMID 10548498] or the NADH dehydrogenase (E.C. 1.6.5.3) also referred to as complex I responsible for the oxidation of NAD(H) and reduction of ubiquinone (and reverse reaction) [PMID 12837548].

The hydrolysis of NADP and NADPH is carried out by corresponding phosphatases in dependence on plant developmental stages and metabolic requirements. The NADP phosphatase activity correlates with the dormancy state of Avena sativa caryopses being involved in the maintenance of steady ratios of NADP and NADPH during seed imbibition in spite of likewise increased NAD kinase activities [PMID 10944152]. Furthermore, an association between the ability of the nitrate reductase to utilize NADPH/NADH and the amount of NADPH phosphatase has been found in corn leaves [PMID 16658848].

Reactions in order:
1. NAD+ + NADPH => NADH + NADP+ (EC 1.6.1.2, 1.6.1.3, 1.6.1.1; PYRNUTRANSHYDROGEN-RXN)
   no enzyme is linked to this step in the database
   follows step 3
2. NAD+ + ATP => H+ + NADP+ + ADP (EC 2.7.1.23; NAD-KIN-RXN)
   enzyme: NAD+ kinase, encoded by AT3G21080.1, NADK3 (AT1G78590.1); evidence: computational
   enzyme: NAD kinase, encoded by AT1G78590.2, AT3G21070.3; evidence: computational
   enzyme: NAD kinase, encoded by NADK2 (AT1G21640.2); Km ATP 740 µM, NAD+ 430 µM; evidence: experimental, PMID 15247403. Note: NAD kinases are ubiquitously present in all organisms and catalyze the synthesis of NADP from NAD and ATP. Two isoforms of NAD kinase have been detected in Arabidopsis thaliana. The cDNA encoding for NAD kinase (NADK2) was cloned and its molecular function confirmed by expression of the recombinant enzyme in E. coli. NADK2 represents an isozyme which activity depends on the binding of calmodulin (CaM) which could be demonstrated in the native, partially purified enzyme. Moreover, a calmodulin-binding domain was detected in the N-terminal extension of NADK2. This findings indicate that both CaM-dependent and -independent NADKs exist in Arabidopsis. The transcripts of NADK2 were found in roots, shoots, leaves and flowers of Arabidopsis. The partially purified enzyme from Arabidopsis demonstrated better kinetic efficiency (Km NAD = 200 uM, Km Mg2+-ATP = 170 uM) than the recombinant isoform and was inhibited by EDTA and the calmodulin antagonist trifluoperazine [PMID 15247403].
   enzyme: NAD kinase, encoded by NADK1 (AT3G21070.1); Km NAD+ 520 µM, ATP 730 µM; evidence: experimental, PMID 15247403
   follows step 3
3. NADP+ + H2O => NAD+ + phosphate (EC 3.1.3.2, 3.1.3.1; RXN-5822)
   no enzyme is linked to this step in the database
   follows step 1
4. 4 H+ [out] + NAD+ [in] + an ubiquinol <=> NADH [in] + 5 H+ [in] + a ubiquinone (EC 1.6.5.3; NADH-DEHYDROG-A-RXN; location: inner membrane (sensu Gram-negative Bacteria))
   enzyme: NADH:ubiquinone reductase (H+-translocating), encoded by AT1G49140.1, ATCG00890.1, AT3G12260.1, AT3G03100.1, ATCG01100.1, ATMG01275.1, AT1G67350.1, NAD9 (ATMG00070.1), AT2G42310.1, AT3G48680.1, AT2G47690.1, NAD7 (ATMG00510.1), AT4G20150.1, ATCG01250.1, AT4G26965.1, AT1G79010.1, AT5G08530.1, AT2G27730.1, AT1G47260.1, AT5G04750.1, AT3G08610.1, AT2G07689.1, AT1G70760.1, AT5G37510.2, AT3G57785.1, AT5G66510.2, AT4G16450.1, AT3G47930.1, AT5G52840.1, AT3G62790.1, AT5G67590.1, AT4G02580.1, AT3G27890.1, ATCG01050.1, AT5G11770.1, AT2G07751.1, AT2G31490.1, AT1G16700.1, AT1G19580.1, AT2G33220.1, AT4G28005.1, AT2G07785.1, ATCG00430.1, AT2G02050.1, AT5G63510.2; evidence: computational
   enzyme: NADH dehydrogenase, encoded by ATMG00990.1, ATMG00580.1, ATMG00650.1, ATCG00440.1, ATMG00270.1
   enzyme: NADH dehydrogenase (ubiquinone), encoded by ATCG00420.1; evidence: author statement
   enzyme: NADH-ubiquinone oxidoreductase, encoded by AT5G37510.2 + AT5G08530.1 + AT2G20360.1 + AT4G02580.1 + AT1G79010.1 + AT5G11770.1 + AT5G67590.1 + AT2G33220.1 + AT3G03100.1 + AT3G12260.1 + AT2G02050.1 + AT4G16450.1 + AT2G47690.1 + AT3G08610.1 + AT5G52840.1 + NAD9 (ATMG00070.1) + AT1G49140.1 + NAD7 (ATMG00510.1) + NAD5c (ATMG00060.1) + NAD5b (ATMG00665.1) + NAD5a (ATMG00513.1) + NAD1b (ATMG00516.1) + NAD1a (ATMG01120.1) + AT5G66510.2 + AT1G47260.1 + AT3G48680.1 + AT5G63510.2 + AT3G57785.1 + AT2G42310.1 + AT2G27730.1 + AT2G31490.1 + AT4G20150.1; located in mitochondrial membrane; evidence: experimental
   enzyme: NADH dehydrogenase (ubiquinone), encoded by ATMG01320.1, ATMG00285.1; evidence: author statement, PMID 8737990
   enzyme: NADPH dehydrogenase, encoded by ATCG01090.1, ATCG01080.1
   enzyme: NADH:ubiquinone oxidoreductase (H+-transporting), encoded by AT2G33220.2; evidence: computational
5. NADH + ATP => H+ + NADPH + ADP (EC 2.7.1.86; NADH-KINASE-RXN)
   enzyme: NADH kinase, encoded by AT1G78590.2, AT3G21080.1, AT3G21070.3; evidence: computational
   enzyme: NADH kinase, encoded by NADK3 (AT1G78590.1); Km NADH 420 µM, ATP 620 µM; evidence: experimental, PMID 15347288
   enzyme: NADH kinase, encoded by NADK1 (AT3G21070.1); evidence: experimental, PMID 15711971
   follows step 6
6. NADPH + H2O => NADH + phosphate (EC 3.1.3; RXN-7703)
   no enzyme is linked to this step in the database
   follows step 4

Genes (63): AT3G21080, NADK3, NADK2, NADK1, AT1G49140, ndhB, AT3G12260, AT3G03100, ndhA, ATMG01275, AT2G07751, nad4, ndhJ, AT1G67350, EMB1467, CI51, AT2G20360, AT4G02580, AT1G79010, AT5G11770, FRO1, AT2G33220, AT2G02050, AT4G16450, AT2G47690, AT3G08610, AT5G52840, NAD9, nad7, NAD5c, NAD5b, NAD5a, NAD1b, NAD1a, GAMMA CA3, GAMMA CA2, GAMMA CAL2, GAMMA CAL1, AT3G57785, AT2G42310, AT2G27730, AT2G31490, AT4G20150, ATMG01320, ndhI, AT4G26965, ATMG00285, AT5G04750, AT2G07689, NdhL, ndhG, GLDH, nad4L, AT3G62790, NQR, ndhD, ndhC, AT1G16700, GAMMA CA1, AT4G28005, AT2G07785, nad6, ndhK
